Calvin cycle in Synechococcus elongatus (strain ATCC 33912 / PCC 7942 / FACHB-805) (Anacystis nidulans R2)

Class: Carbohydrate biosynthesis

Member: D-fructose 1,6-bisphosphatase class 2/sedoheptulose 1,7-bisphosphatase, gene Synpcc7942_0505, UniProt Q31QY2, EC 3.1.3.11, 3.1.3.37
  beta-D-fructose 1,6-bisphosphate + H2O = beta-D-fructose 6-phosphate + phosphate [RHEA:11064]
  D-sedoheptulose 1,7-bisphosphate + H2O = D-sedoheptulose 7-phosphate + phosphate [RHEA:17461]
  Cofactors: Mn(2+)
  Regulation: Inhibited by AMP and slightly inhibited by hydrogen peroxyde.
Member: Fructose-1,6-bisphosphatase class 1, gene fbp (Synpcc7942_2335), UniProt Q59943, EC 3.1.3.11
  beta-D-fructose 1,6-bisphosphate + H2O = beta-D-fructose 6-phosphate + phosphate [RHEA:11064]
  Cofactors: Mg(2+)
  Regulation: Not inhibited by AMP and slightly inhibited by hydrogen peroxyde.
  Location: Cytoplasm
  Function: Catalyzes only the formation of fructose 6-phosphate by hydrolysis of fructose 1,6-bisphosphate.
